A KEGG ortholog group

## Functional classification
* KEGG Orthology (KO) > Brite Hierarchies > Protein families: metabolism > Protein phosphatases and associated proteins
* Protein phosphatases and associated proteins > Protein serine/threonine phosphatases > Phosphoprotein phosphatases (PPPs) > Protein phosphatase-1 > PP1-interacting proteins (PIPs)

The ortholog described above: protein phosphatase 1 regulatory subunit 28
KEGG ortholog K17567
Symbol: ELFN1

## Genes in model organisms
* Homo sapiens (human): ELFN1
* Mus musculus (house mouse): Elfn1
* Rattus norvegicus (rat): Elfn1
* Danio rerio (zebrafish): elfn1b, elfn1a

## Cross-references
* GO: 0004864

## References
* Hendrickx A et al. Docking motif-guided mapping of the interactome of protein phosphatase-1. Chem Biol 16:365-71 (2009) PMID:19389623
